5,6-dihydro-2-naphthoyl-CoA (cpd34901) in ModelSEED biochemistry

formula C32H40N7O17P3S, charge -4, mass 919.686; SMILES CC(C)(COP(=O)([O-])OP(=O)([O-])OC[C@H]1O[C@@H](n2cnc3c(N)ncnc32)[C@H](O)[C@@H]1OP(=O)([O-])[O-])[C@@H](O)C(=O)NCCC(=O)NCCSC(=O)c1ccc2c(c1)C=CCC2; InChIKey YEPLVPWPAGSNOP-YGFBVEKBSA-J

Synonyms: 5,6-dihydro-2-naphthoyl-coenzyme A

MetaCyc CPD-17487

Formed in:
- 2-Naphthoyl-CoA + Donor-H2 <=> Acceptor + 5,6-dihydro-2-naphthoyl-CoA (rxn45182)
Consumed in:
- Donor-H2 + 5,6-dihydro-2-naphthoyl-CoA <=> Acceptor + 5,6,7,8-tetrahydro-2-naphthoayl-coenzyme A (rxn45924)